Pathway figure: p21-activated kinases in Erbb2-positive breast cancer.
Paper: p21-activated kinases in Erbb2-positive breast cancer. Luis E Arias-Romero, et al. Small GTPases. 2010 Sep-Oct;1(2):124-128. PMC3116598, F1
Candidate Homo sapiens genes, from OCR of the figure and alias matching: ERBB2, MTOR, MYC

Caption: Dimerization of ErbB2 receptors leads to phosphorylation and activation of several intracellular catalytic substrates, including the Ras/Raf/MEK/Erk, PI3K/Akt and other important signaling pathways that regulate apoptosis, protein synthesis and cellular proliferation. Our experimental results summarized in this Extra View, demonstrate that ErbB2 signaling activates a Rac-Pak signaling pathway that contributes to ErbB2 mediated transformation through the Erk and Akt pathways.
